MNXR205971: reaction in the MetaNetX namespace

Reaction: (9Z)-octadecenoate (MNXM1364393) + H(+) (MNXM1) + sn-glycerol 3-phosphate (MNXM66) = 1-octadec-11-enoyl-sn-glycerol 3-phosphate (MNXM1560252) + H2O (WATER)
Mass and charge balanced.
Compounds:
- (9Z)-octadecenoate (MNXM1364393; chebi:30823), C18H33O2, charge -1, SMILES CCCCCCCC/C=C\CCCCCCCC(=O)[O-]
- H(+) (MNXM1; mnx:PROTON), H, charge 1, SMILES [H+]
- sn-glycerol 3-phosphate (MNXM66; chebi:57597), C3H7O6P, charge -2, SMILES O=P([O-])([O-])OC[C@H](O)CO
- 1-octadec-11-enoyl-sn-glycerol 3-phosphate (MNXM1560252; vmhM:1odec11eg3p), C21H39O7P, charge -2, SMILES CCCCCCC=CCCCCCCCCCC(=O)OCC(O)COP(=O)([O-])[O-]
- H2O (WATER; mnx:WATER), H2O, charge 0, SMILES [H]O[H]

The same reaction in each source database:
- VMH LPLIPAL1A181: Water + 1-octadec-11-enoyl-sn-glycerol 3-phosphate => h + octadecenoate (n-C18:1) + Glycerol 3-phosphate
- VMH LPLIPAL2A181: Water + 2-octadec-11-enoyl-sn-glycerol 3-phosphate => 2 h + octadecenoate (n-C18:1) + Glycerol 3-phosphate
